Naca (nascent polypeptide-associated complex alpha polypeptide)
Mus musculus, PhosphoSitePlus regulatory sites

Protein type: Motility/polarity/chemotaxis; Transcription, coactivator/corepressor
UniProt: Q60817

Modified sites with a known effect (4):
- S99 phosphorylation: TRVTIRKsKNILFVI | domain NAC | function: intracellular localization | process: transcription, induced | PMID 24550008; 35055125
- K127 sumoylation: YIVFGEAkIEDLSQQ | domain NAC | function: molecular association, regulation | process: transcription, inhibited | protein binding: TXLNG (induced); HDAC2 (induced) | PMID 24375853
- S132 phosphorylation: EAKIEDLsQQAQLAA | function: molecular association, regulation | process: transcription, inhibited | protein binding: TXLNG (induced); HDAC2 (induced) | PMID 24375853
- S2015 phosphorylation: PELEEQDsTQTATQQ | function: intracellular localization | process: transcription, altered | note: regulates expression of osteocalcin and COL1A1 | PMID 19884350
